Target: FBXW4
Organism: Homo sapiens
Identifier: P57775
Protein name: F-box/WD repeat-containing protein 4

Regulation collected from pathway and interaction resources:
1. MYC (Myc proto-oncogene protein) inhibits FBXW4 [SPIKE; PMID 17093053]
2. AR (Androgen receptor) regulates transcription of FBXW4 [HTRIdb; PMID 20610535]
3. Binding partners, no direction known: CUL1 [HPRD, SPIKE; PMID 14603323]; SKP1 [HINT, IntAct; PMID 20596027, 22632967, 33961781]

Intercellular roles and location: intracellular